Reaction: O2 + 1-Linoleoyl-2-hydroxyglycerophosphocholine <-> 1-Hydroperoxylinoleoyl-2-hydroxyglycerophosphocholine (SABIO-RK)

Fusarium oxysporum: With incorporation of two atoms of oxygen (EC 1.13.11), FOXB_09004 (F9FRH4). Source: Manganese lipoxygenase of F. oxysporum and the structural basis for biosynthesis of distinct 11-hydroperoxy stereoisomers (PMID 26113537).
  - O2 + 1-Linoleoyl-2-hydroxyglycerophosphocholine => 1-Hydroperoxylinoleoyl-2-hydroxyglycerophosphocholine; rate law Michaelis-Menten; recombinant; pH 9; kcat 0.011 ± 0.001167 s^-1, concentration(unknown compound) 6e-07 M, concentration(1-Linoleoyl-2-hydroxyglycerophosphocholine) 0.0002 M